Tobacco Smoke Pollution (part 9 of 9)
Homo sapiens, Comparative Toxicogenomics Database, MeSH D014028

- Tobacco Smoke Pollution affects positive regulation of cytokine production, in Fetus, Lung, Fibroblasts, Cell Line (PMID 23618901)
- fisetin inhibits the reaction [Tobacco Smoke Pollution results in increased positive regulation of cytolysis], in A549 Cells (PMID 31606474)
- fisetin inhibits the reaction [Tobacco Smoke Pollution results in increased positive regulation of cytolysis], in Bronchioles, Epithelial Cells (PMID 31606474)
- [Particulate Matter results in increased susceptibility to Tobacco Smoke Pollution] which results in increased positive regulation of cytolysis, in Bronchi, Epithelial Cells, Cell Line, Transformed (PMID 32387680)
- Tobacco Smoke Pollution promotes the reaction [Particulate Matter results in increased positive regulation of cytolysis], in Bronchi, Epithelial Cells, Cell Line, Transformed (PMID 32387680)
- Tobacco Smoke Pollution results in increased positive regulation of cytolysis, in A549 Cells (PMID 31606474)
- Tobacco Smoke Pollution results in increased positive regulation of cytolysis, in Bronchioles, Epithelial Cells (PMID 31606474)
- Tobacco Smoke Pollution results in increased positive regulation of cytolysis, in Respiratory Mucosa, Organoids (PMID 35595035)
- Tobacco Smoke Pollution results in increased positive regulation of cytosolic calcium ion concentration, in Bronchi, Epithelial Cells, Cell Line (PMID 30579903)
- Tobacco Smoke Pollution results in decreased positive regulation of endothelial cell migration, in Human Umbilical Vein Endothelial Cells (PMID 25800949)
- andrographolide inhibits the reaction [Tobacco Smoke Pollution results in increased positive regulation of epithelial to mesenchymal transition], in Respiratory Mucosa, Cell Line, Transformed (PMID 31128153)
- fisetin inhibits the reaction [Tobacco Smoke Pollution results in increased positive regulation of epithelial to mesenchymal transition], in A549 Cells (PMID 31606474)
- fisetin inhibits the reaction [Tobacco Smoke Pollution results in increased positive regulation of epithelial to mesenchymal transition], in Bronchioles, Epithelial Cells (PMID 31606474)
- IL6 protein promotes the reaction [andrographolide inhibits the reaction [Tobacco Smoke Pollution results in increased positive regulation of epithelial to mesenchymal transition]], in Respiratory Mucosa, Cell Line, Transformed (PMID 31128153)
- SB 3CT compound inhibits the reaction [Tobacco Smoke Pollution results in increased positive regulation of epithelial to mesenchymal transition], in A549 Cells (PMID 31606474)
- SB 3CT compound inhibits the reaction [Tobacco Smoke Pollution results in increased positive regulation of epithelial to mesenchymal transition], in Bronchioles, Epithelial Cells (PMID 31606474)
- Tobacco Smoke Pollution results in increased positive regulation of epithelial to mesenchymal transition, in Colon, Cell Line, Tumor (PMID 27087172)
- Tobacco Smoke Pollution results in increased positive regulation of epithelial to mesenchymal transition, in Respiratory Mucosa, Cell Line, Transformed (PMID 31128153)
- Tobacco Smoke Pollution results in increased positive regulation of epithelial to mesenchymal transition, in A549 Cells (PMID 31606474)
- Tobacco Smoke Pollution results in increased positive regulation of epithelial to mesenchymal transition, in Bronchioles, Epithelial Cells (PMID 31606474)
- fisetin inhibits the reaction [Tobacco Smoke Pollution results in increased positive regulation of ERK1 and ERK2 cascade], in Bronchioles, Epithelial Cells (PMID 31606474)
- NLRP10 protein promotes the reaction [Tobacco Smoke Pollution results in increased positive regulation of ERK1 and ERK2 cascade], in A549 Cells (PMID 29501574)
- SB 3CT compound inhibits the reaction [Tobacco Smoke Pollution results in increased positive regulation of ERK1 and ERK2 cascade], in Bronchioles, Epithelial Cells (PMID 31606474)
- Tobacco Smoke Pollution results in increased positive regulation of ERK1 and ERK2 cascade, in A549 Cells (PMID 29501574)
- Tobacco Smoke Pollution results in increased positive regulation of ERK1 and ERK2 cascade, in Bronchioles, Epithelial Cells (PMID 31606474)
- Tobacco Smoke Pollution results in increased positive regulation of erythrocyte apoptotic process, in Erythrocytes (PMID 30385265)
- Tobacco Smoke Pollution results in decreased positive regulation of flagellated sperm motility, in Spermatozoa (PMID 28576685)
- Tobacco Smoke Pollution results in increased positive regulation of glutathione peroxidase activity, in A549 Cells (PMID 33146789)
- Tobacco Smoke Pollution results in increased positive regulation of glycolytic process, in Bronchi, Epithelial Cells, Cell Line (PMID 29448087)
- Tobacco Smoke Pollution results in increased positive regulation of histone H3-K9 acetylation, in A549 Cells (PMID 29501574)
- Carbocysteine inhibits the reaction [Tobacco Smoke Pollution affects positive regulation of inflammatory response], in Nasal Septum, Epithelial Cells, Cell Line (PMID 24269501)
- KLF5 protein inhibits the reaction [MIR145 mRNA inhibits the reaction [Tobacco Smoke Pollution results in increased positive regulation of inflammatory response]], in Bronchi, Epithelial Cells, Cell Line (PMID 30639269)
- MIR145 mRNA inhibits the reaction [Tobacco Smoke Pollution results in increased positive regulation of inflammatory response], in Bronchi, Epithelial Cells, Cell Line (PMID 30639269)
- sulforaphane inhibits the reaction [[Tobacco Smoke Pollution co-treated with Particulate Matter] results in increased positive regulation of inflammatory response], in Bronchi, Epithelial Cells, Cell Line, Transformed (PMID 32387680)
- sulforaphane metabolite inhibits the reaction [[Tobacco Smoke Pollution co-treated with Particulate Matter] results in increased positive regulation of inflammatory response], in Bronchi, Epithelial Cells, Cell Line, Transformed (PMID 32387680)
- Tobacco Smoke Pollution affects positive regulation of inflammatory response, in Nasal Septum, Epithelial Cells, Cell Line (PMID 24269501)
- [Tobacco Smoke Pollution co-treated with Particulate Matter] results in increased positive regulation of inflammatory response, in Bronchi, Epithelial Cells, Cell Line, Transformed (PMID 32387680)
- Tobacco Smoke Pollution results in increased positive regulation of inflammatory response, in Bronchi, Epithelial Cells, Cell Line (PMID 30639269)
- Tobacco Smoke Pollution results in increased positive regulation of inflammatory response, in Serum (PMID 36049621)
- Tobacco Smoke Pollution results in increased positive regulation of inflammatory response, in Granulosa Cells (PMID 36049621)
- Carbocysteine inhibits the reaction [Tobacco Smoke Pollution promotes the reaction [IL1B protein affects positive regulation of interleukin-8 production]], in Bronchi, Epithelial Cells, Cell Line (PMID 24076166)
- Tobacco Smoke Pollution promotes the reaction [IL1B protein affects positive regulation of interleukin-8 production], in Bronchi, Epithelial Cells, Cell Line (PMID 24076166)
- NLRP10 protein promotes the reaction [Tobacco Smoke Pollution results in increased positive regulation of JNK cascade], in A549 Cells (PMID 29501574)
- pyrazolanthrone inhibits the reaction [Tobacco Smoke Pollution results in increased positive regulation of JNK cascade], in Bronchi, Epithelial Cells, Cell Line (PMID 21544845)
- Tobacco Smoke Pollution results in increased positive regulation of JNK cascade, in Bronchi, Epithelial Cells, Cell Line (PMID 21544845, 30579903)
- Tobacco Smoke Pollution results in increased positive regulation of JNK cascade, in A549 Cells (PMID 29501574)
- Tobacco Smoke Pollution results in increased positive regulation of lung goblet cell differentiation, in Respiratory Mucosa (PMID 30053496)
- Tobacco Smoke Pollution results in increased positive regulation of mitochondrial fission, in Bronchi, Epithelial Cells, Cell Line (PMID 30579903)
- Tobacco Smoke Pollution results in increased positive regulation of mitochondrial fusion, in Bronchi, Epithelial Cells, Cell Line (PMID 30579903)
- Tobacco Smoke Pollution results in increased positive regulation of necrotic cell death, in A549 Cells (PMID 31606474)
- Carbocysteine inhibits the reaction [Tobacco Smoke Pollution affects positive regulation of neutrophil chemotaxis], in Bronchi, Epithelial Cells, Cell Line (PMID 24076166)
- Carbocysteine inhibits the reaction [Tobacco Smoke Pollution affects positive regulation of neutrophil chemotaxis], in Nasal Septum, Epithelial Cells, Cell Line (PMID 24269501)
- Tobacco Smoke Pollution affects positive regulation of neutrophil chemotaxis, in Bronchi, Epithelial Cells, Cell Line (PMID 24076166)
- Tobacco Smoke Pollution affects positive regulation of neutrophil chemotaxis, in Nasal Septum, Epithelial Cells, Cell Line (PMID 24269501)
- HIF1A protein promotes the reaction [Tobacco Smoke Pollution results in increased positive regulation of NF-kappaB transcription factor activity], in Bronchi, Epithelial Cells, Cell Line (PMID 29501572)
- MIR21 mRNA promotes the reaction [HIF1A protein promotes the reaction [Tobacco Smoke Pollution results in increased positive regulation of NF-kappaB transcription factor activity]], in Bronchi, Epithelial Cells, Cell Line (PMID 29501572)
- MIR21 mRNA promotes the reaction [Tobacco Smoke Pollution results in increased positive regulation of NF-kappaB transcription factor activity], in Bronchi, Epithelial Cells, Cell Line (PMID 29501572)
- Tobacco Smoke Pollution results in increased positive regulation of NF-kappaB transcription factor activity, in Bronchi, Epithelial Cells, Cell Line (PMID 29501572)
- Ceftaroline inhibits the reaction [Tobacco Smoke Pollution results in increased positive regulation of NIK/NF-kappaB signaling], in Lung, Epithelial Cells, Cell Line (PMID 27397760)
- Ceftaroline inhibits the reaction [[Tobacco Smoke Pollution results in increased positive regulation of NIK/NF-kappaB signaling] which affects the localization of RELA protein], in Lung, Epithelial Cells, Cell Line (PMID 27397760)
- Tobacco Smoke Pollution results in increased positive regulation of NIK/NF-kappaB signaling, in Lung, Epithelial Cells, Cell Line (PMID 27397760)
- [Tobacco Smoke Pollution results in increased positive regulation of NIK/NF-kappaB signaling] which affects the localization of RELA protein, in Lung, Epithelial Cells, Cell Line (PMID 27397760)
- Tobacco Smoke Pollution results in increased positive regulation of nitric oxide biosynthetic process, in Bronchi, Epithelial Cells, Cell Line (PMID 30579903)
- Tobacco Smoke Pollution results in increased positive regulation of nitric oxide biosynthetic process, in Granulosa Cells (PMID 36049621)
- NLRP10 protein promotes the reaction [Tobacco Smoke Pollution results in increased positive regulation of p38MAPK cascade], in A549 Cells (PMID 29501574)
- Tobacco Smoke Pollution results in increased positive regulation of p38MAPK cascade, in A549 Cells (PMID 29501574)
- Tobacco Smoke Pollution results in increased positive regulation of p38MAPK cascade, in Bronchi, Epithelial Cells, Cell Line (PMID 30579903)
- 4-(5-benzo(1,3)dioxol-5-yl-4-pyridin-2-yl-1H-imidazol-2-yl)benzamide inhibits the reaction [Tobacco Smoke Pollution results in increased positive regulation of pathway-restricted SMAD protein phosphorylation], in Pleura, Epithelial Cells, Cell Line (PMID 30572104)
- Bleomycin promotes the reaction [Tobacco Smoke Pollution results in increased positive regulation of pathway-restricted SMAD protein phosphorylation], in Pleura, Epithelial Cells, Cell Line (PMID 30572104)
- Tobacco Smoke Pollution promotes the reaction [Bleomycin results in increased positive regulation of pathway-restricted SMAD protein phosphorylation], in Pleura, Epithelial Cells, Cell Line (PMID 30572104)
- Tobacco Smoke Pollution results in increased positive regulation of pathway-restricted SMAD protein phosphorylation, in Pleura, Epithelial Cells, Cell Line (PMID 30572104)
- Tobacco Smoke Pollution results in increased positive regulation of prostaglandin biosynthetic process, in Granulosa Cells (PMID 36049621)
- KLF5 protein inhibits the reaction [MIR145 mRNA inhibits the reaction [Tobacco Smoke Pollution results in increased positive regulation of protein import into nucleus]], in Bronchi, Epithelial Cells, Cell Line (PMID 30639269)
- KLF5 protein inhibits the reaction [MIR145 mRNA inhibits the reaction [[Tobacco Smoke Pollution results in increased positive regulation of protein import into nucleus] which affects the localization of RELA protein]], in Bronchi, Epithelial Cells, Cell Line (PMID 30639269)
- MIR145 mRNA inhibits the reaction [Tobacco Smoke Pollution results in increased positive regulation of protein import into nucleus], in Bronchi, Epithelial Cells, Cell Line (PMID 30639269)
- MIR145 mRNA inhibits the reaction [[Tobacco Smoke Pollution results in increased positive regulation of protein import into nucleus] which affects the localization of RELA protein], in Bronchi, Epithelial Cells, Cell Line (PMID 30639269)
- Tobacco Smoke Pollution results in increased positive regulation of protein import into nucleus, in Bronchi, Epithelial Cells, Cell Line (PMID 30639269)
- [Tobacco Smoke Pollution results in increased positive regulation of protein import into nucleus] which affects the localization of RELA protein, in Bronchi, Epithelial Cells, Cell Line (PMID 30639269)
- Tobacco Smoke Pollution results in increased positive regulation of protein localization to nucleus, in A549 Cells (PMID 33146789)
- [Tobacco Smoke Pollution results in increased positive regulation of protein localization to nucleus] which affects the localization of FOXO1 protein, in A549 Cells (PMID 33146789)
- [Tobacco Smoke Pollution results in increased positive regulation of protein localization to nucleus] which affects the localization of FOXO3 protein modified form, in A549 Cells (PMID 33146789)
- caryophyllene inhibits the reaction [Tobacco Smoke Pollution results in increased positive regulation of reactive oxygen species biosynthetic process], in Hep G2 Cells (PMID 29154797)
- caryophyllene oxide inhibits the reaction [Tobacco Smoke Pollution results in increased positive regulation of reactive oxygen species biosynthetic process], in Hep G2 Cells (PMID 29154797)
- MECP2 protein inhibits the reaction [Tobacco Smoke Pollution results in increased positive regulation of reactive oxygen species biosynthetic process], in Bronchi, Epithelial Cells, Cell Line (PMID 32147640)
- MECP2 protein inhibits the reaction [Tobacco Smoke Pollution results in increased positive regulation of reactive oxygen species biosynthetic process], in Pulmonary Alveoli, Epithelial Cells (PMID 32147640)
- [Particulate Matter results in increased susceptibility to Tobacco Smoke Pollution] which results in increased positive regulation of reactive oxygen species biosynthetic process, in Bronchi, Epithelial Cells, Cell Line, Transformed (PMID 32387680)
- sulforaphane inhibits the reaction [[Tobacco Smoke Pollution co-treated with Particulate Matter] results in increased positive regulation of reactive oxygen species biosynthetic process], in Bronchi, Epithelial Cells, Cell Line, Transformed (PMID 32387680)
- sulforaphane metabolite inhibits the reaction [[Tobacco Smoke Pollution co-treated with Particulate Matter] results in increased positive regulation of reactive oxygen species biosynthetic process], in Bronchi, Epithelial Cells, Cell Line, Transformed (PMID 32387680)
- [Tobacco Smoke Pollution co-treated with Particulate Matter] results in increased positive regulation of reactive oxygen species biosynthetic process, in Bronchi, Epithelial Cells, Cell Line, Transformed (PMID 32387680)
- Tobacco Smoke Pollution results in increased positive regulation of reactive oxygen species biosynthetic process, in Epidermis, Cells, Cultured (PMID 27480279)
- Tobacco Smoke Pollution results in increased positive regulation of reactive oxygen species biosynthetic process, in Hep G2 Cells (PMID 29154797)
- Tobacco Smoke Pollution results in increased positive regulation of reactive oxygen species biosynthetic process, in Erythrocytes (PMID 31525342)
- Tobacco Smoke Pollution results in increased positive regulation of reactive oxygen species biosynthetic process, in Bronchi, Epithelial Cells, Cell Line (PMID 32147640)
- Tobacco Smoke Pollution results in increased positive regulation of reactive oxygen species biosynthetic process, in Pulmonary Alveoli, Epithelial Cells (PMID 32147640)
- Tobacco Smoke Pollution results in increased positive regulation of reactive oxygen species biosynthetic process, in Epithelial Cells (PMID 27690198)
- [Tobacco Smoke Pollution results in increased positive regulation of reactive oxygen species biosynthetic process] which results in increased abundance of 4-hydroxy-2-nonenal, in Epidermis, Cells, Cultured (PMID 27480279)
- [Tobacco Smoke Pollution results in increased positive regulation of reactive oxygen species biosynthetic process] which results in increased abundance of Peroxynitrous Acid, in Erythrocytes (PMID 31525342)
- Tobacco Smoke Pollution results in increased positive regulation of superoxide anion generation, in Bronchi, Epithelial Cells, Cell Line, Mitochondria (PMID 29448087)
- [CDKN1A gene SNP affects the susceptibility to Tobacco Smoke Pollution] which results in increased positive regulation of telomere maintenance via telomere lengthening, in Leukocytes, Telomere (PMID 31405322)
- Tobacco Smoke Pollution results in decreased prostaglandin transport, in HEK293 Cells (PMID 32828905)
- [Tobacco Smoke Pollution results in decreased prostaglandin transport] which results in decreased uptake of Dinoprostone, in HEK293 Cells (PMID 32828905)
- Tobacco Smoke Pollution results in increased protein modification process, in Lens, Crystalline (PMID 29196190)
- Hyaluronic Acid inhibits the reaction [Tobacco Smoke Pollution results in increased protein oxidation], in Epidermis, Keratinocytes, Cells, Cultured (PMID 30856093)
- sacran inhibits the reaction [Tobacco Smoke Pollution results in increased protein oxidation], in Keratinocytes, Cell Line, Intracellular Space (PMID 30856093)
- sacran inhibits the reaction [Tobacco Smoke Pollution results in increased protein oxidation], in Epidermis, Keratinocytes, Cells, Cultured (PMID 30856093)
- Tobacco Smoke Pollution results in increased protein oxidation, in Bronchi, Epithelial Cells, Cell Line (PMID 29448087)
- Tobacco Smoke Pollution results in increased protein oxidation, in Keratinocytes, Cell Line, Intracellular Space (PMID 30856093)
- Tobacco Smoke Pollution results in increased protein oxidation, in Epidermis, Keratinocytes, Cells, Cultured (PMID 30856093)
- Tobacco Smoke Pollution results in increased protein oxidation, in Lung, Epithelial Cells, Cells, Cultured, Intracellular Space (PMID 33660061)
- Hyaluronic Acid inhibits the reaction [Tobacco Smoke Pollution results in increased reactive oxygen species biosynthetic process], in Keratinocytes, Cell Line, Intracellular Space (PMID 30856093)
- sacran inhibits the reaction [Tobacco Smoke Pollution results in increased reactive oxygen species biosynthetic process], in Keratinocytes, Cell Line, Intracellular Space (PMID 30856093)
- Tobacco Smoke Pollution results in increased reactive oxygen species biosynthetic process, in Keratinocytes, Cell Line, Intracellular Space (PMID 30856093)
- Acetylcysteine inhibits the reaction [Tobacco Smoke Pollution analog results in increased reactive oxygen species metabolic process], in Retina, Epithelial Cells, Cell Line (PMID 25568320)
- Carbocysteine inhibits the reaction [Tobacco Smoke Pollution affects reactive oxygen species metabolic process], in Nasal Septum, Epithelial Cells, Cell Line (PMID 24269501)
- KL protein inhibits the reaction [Tobacco Smoke Pollution results in increased reactive oxygen species metabolic process], in Lung, Epithelial Cells (PMID 26100223)
- Tobacco Smoke Pollution affects reactive oxygen species metabolic process, in Nasal Septum, Epithelial Cells, Cell Line (PMID 24269501)
- Tobacco Smoke Pollution analog results in increased reactive oxygen species metabolic process, in Dermis, Fibroblasts, Cells, Cultured (PMID 24927667)
- Tobacco Smoke Pollution analog results in increased reactive oxygen species metabolic process, in Retina, Epithelial Cells, Cell Line (PMID 25568320)
- Tobacco Smoke Pollution results in increased reactive oxygen species metabolic process, in Lung, Epithelial Cells (PMID 26100223)
- trimethyloxamine inhibits the reaction [Tobacco Smoke Pollution analog results in increased reactive oxygen species metabolic process], in Retina, Epithelial Cells, Cell Line (PMID 25568320)
- Tobacco Smoke Pollution results in increased regulation of blood pressure, in Arteries (PMID 9568854)
- Tobacco Smoke Pollution affects regulation of cAMP-dependent protein kinase activity, in Aorta, Endothelial Cells, Cells, Cultured (PMID 23454654)
- MECP2 protein inhibits the reaction [Tobacco Smoke Pollution results in increased regulation of cell cycle], in Bronchi, Epithelial Cells, Cell Line (PMID 32147640)
- MECP2 protein inhibits the reaction [Tobacco Smoke Pollution results in increased regulation of cell cycle], in Pulmonary Alveoli, Epithelial Cells (PMID 32147640)
- Tobacco Smoke Pollution affects regulation of cell cycle, in Aorta, Endothelial Cells, Cells, Cultured (PMID 23454654)
- Tobacco Smoke Pollution results in increased regulation of cell cycle, in Bronchi, Epithelial Cells, Cell Line (PMID 32147640)
- Tobacco Smoke Pollution results in increased regulation of cell cycle, in Pulmonary Alveoli, Epithelial Cells (PMID 32147640)
- Tobacco Smoke Pollution results in decreased regulation of cell shape, in Erythrocytes (PMID 31525342)
- Carbocysteine inhibits the reaction [Tobacco Smoke Pollution affects regulation of cellular senescence], in Bronchi, Epithelial Cells, Cell Line (PMID 24076166)
- Tobacco Smoke Pollution affects regulation of cellular senescence, in Bronchi, Epithelial Cells, Cell Line (PMID 24076166)
- Tobacco Smoke Pollution affects regulation of DNA-binding transcription factor activity, in Aorta, Endothelial Cells, Cells, Cultured (PMID 23454654)
- Tobacco Smoke Pollution affects regulation of DNA methylation, in Fetal Blood (PMID 22851337)
- Tobacco Smoke Pollution affects regulation of DNA methylation, in Blood (PMID 26864933)
- [Tobacco Smoke Pollution results in increased abundance of Polycyclic Aromatic Hydrocarbons] which affects regulation of DNA methylation, in Blood (PMID 26671626)
- Tobacco Smoke Pollution affects regulation of inflammatory response, in Lung, Epithelial Cells (PMID 27397760)
- Carbocysteine affects the reaction [Tobacco Smoke Pollution affects regulation of innate immune response], in Bronchi, Epithelial Cells, Cell Line (PMID 24076166)
- Tobacco Smoke Pollution affects regulation of innate immune response, in Bronchi, Epithelial Cells, Cell Line (PMID 24076166)
- Tobacco Smoke Pollution affects regulation of innate immune response, in Lung, Epithelial Cells (PMID 27397760)
- Tobacco Smoke Pollution results in decreased regulation of macrophage activation, in Placenta, Macrophages, Cells, Cultured (PMID 29673796)
- Tobacco Smoke Pollution deficiency affects regulation of miRNA-mediated gene silencing, in Leukocytes, Mononuclear (PMID 27321975)
- Tobacco Smoke Pollution affects regulation of nitric-oxide synthase activity, in Aorta, Endothelial Cells, Cells, Cultured (PMID 23454654)
- GSTO1 gene SNP affects the reaction [Tobacco Smoke Pollution affects regulation of respiratory gaseous exchange], in Lung (PMID 23937118)
- GSTO2 gene SNP affects the reaction [Tobacco Smoke Pollution affects regulation of respiratory gaseous exchange], in Lung (PMID 23937118)
- Tobacco Smoke Pollution affects regulation of respiratory gaseous exchange, in Lung (PMID 23937118)
- Tobacco Smoke Pollution affects renal system process, in Kidney (PMID 25274070)
- Tobacco Smoke Pollution affects respiratory system process, in Respiratory System (PMID 22355401)
- Tobacco Smoke Pollution affects respiratory system process, in Lung (PMID 23363041)
- [Tobacco Smoke Pollution co-treated with Nicotine] affects respiratory system process, in Lung (PMID 26459355)
- Tobacco Smoke Pollution results in decreased respiratory system process, in Lung (PMID 30867396)
- Tobacco Smoke Pollution affects response to lead ion, in Blood (PMID 19938001)
- [Tobacco Smoke Pollution affects response to lead ion] which results in increased abundance of Cadmium, in Blood (PMID 19938001)
- [Tobacco Smoke Pollution affects response to lead ion] which results in increased abundance of Lead, in Blood (PMID 19938001)
- Carbocysteine inhibits the reaction [Tobacco Smoke Pollution affects response to oxidative stress], in Nasal Septum, Epithelial Cells, Cell Line (PMID 24269501)
- Tobacco Smoke Pollution affects response to oxidative stress, in Nasal Septum, Epithelial Cells, Cell Line (PMID 24269501)
- Tobacco Smoke Pollution promotes the reaction [Tetradecanoylphorbol Acetate results in increased response to oxidative stress], in Neutrophils (PMID 3037731)
- Tobacco Smoke Pollution results in decreased skin epidermis development, in Epidermis, Cells, Cultured (PMID 27480279)
- Tobacco Smoke Pollution results in decreased spermatogenesis, in Spermatids (PMID 26181561)
- Tobacco Smoke Pollution results in decreased superoxide dismutase activity, in Serum (PMID 21572527)
- Tobacco Smoke Pollution results in decreased tube formation, in Aorta, Endothelial Cells, Cells, Cultured (PMID 23454654)
- Tobacco Smoke Pollution results in increased vasoconstriction, in Blood Vessels (PMID 9568854)
- Tobacco Smoke Pollution results in decreased vasodilation, in Blood Vessels (PMID 25482063)
- Tobacco Smoke Pollution affects xenobiotic metabolic process, in Blood (PMID 25986145)
- [Tobacco Smoke Pollution affects xenobiotic metabolic process] which affects the abundance of and results in increased susceptibility to Warfarin, in Blood (PMID 25986145)
- Tobacco Smoke Pollution results in increased xenobiotic metabolic process, in Urine (PMID 26756918)
- [Tobacco Smoke Pollution results in increased xenobiotic metabolic process] which results in increased abundance of 2-naphthol, in Urine (PMID 26756918)
